Organisms with evidence: Synechococcus elongatus PCC 7942 = FACHB-805, Prochlorococcus marinus str. MIT 9313, Nostoc punctiforme PCC 73102
Source: MetaCyc

Reaction steps:
1. stearate + a soluble [acyl-carrier protein] + ATP => a stearoyl-[acp] + AMP + diphosphate (EC 6.2.1.20)
   enzyme: stearate-[acyl-carrier-protein] ligase [Synechococcus elongatus], encoded by Synpcc7942_0918 (Q31PS1)
2. a stearoyl-[acp] + NAD(P)H + H+ => octadecanal + NAD(P)+ + a soluble [acyl-carrier protein] (EC 1.2.1.80)
   enzyme: octadecanyl-[acp] reductase [Synechococcus elongatus], encoded by SYNPCC7942_1594 (Synpcc7942_1594)
3. octadecanal + oxygen + 2 NADPH + H+ => heptadecane + formate + H2O + 2 NADP+ (EC 4.1.99.5)
   enzyme: octadecanal decarbonylase [Synechococcus elongatus], encoded by SYNPCC7942_1593 (Synpcc7942_1593); cofactors: binuclear non-heme iron cluster
   enzyme: octadecanal decarbonylase [Prochlorococcus marinus], encoded by PMT_1231; cofactors: binuclear non-heme iron cluster
   enzyme: octadecanal decarbonylase [Nostoc punctiforme], encoded by Npun_R1711; cofactors: binuclear non-heme iron cluster

Genes (5): Synpcc7942_0918, SYNPCC7942_1594, SYNPCC7942_1593, PMT_1231, Npun_R1711

This is the pathway heptadecane biosynthesis

Identifier: PWY-6622
Synonyms: alkane biosynthesis
Pathway class: Alkane Biosynthesis
Linked pathways: a stearoyl-[acp] -> stearate biosynthesis II (bacteria and plants)
Expected taxonomic range: Viridiplantae; Fungi; Bacteria
